Some of the pathways that may contribute to the expression of D3 in pathologic ventricular remodeling
Cardiomyocyte-specific inactivation of thyroid hormone in pathologic ventricular hypertrophy: an adaptative response or part of the problem?. Christine J. Pol, et al. Heart Fail Rev. 2010 Mar;15(2):133-142. PMC2820687, F2

Schematic representation of some of the pathways that may contribute to the expression of D3 in pathologic ventricular remodeling. A normal cardiomyocyte is depicted on the left. T3 is taken up by specific transporters and genes that are transcriptionally regulated by T3 are characterized by the presence in their promoters of thyroid hormone response elements (TRE) to which the T3 receptor binds. HIF-1α is degraded under normoxic conditions, whereas HIF-1β is stable. Transition to the hypertrophic cardiomyocyte may be triggered by various stimuli (see text for details). Several signaling pathways converge on the mitogen activated protein kinases (MAPK), of which ERK and p38 activate DIO3 gene transcription. Mismatch of oxygen delivery and consumption, caused by ischemia and/or enlargement of the cardiomyocyte, results in hypoxia and stabilization of HIF-1α. Dimerization with HIF-1β forms the HIF-1 complex. HIF-1α may also be stabilized directly as a result of hemodynamic overload and mechanical stress. TGFβ stimulates the Smad signaling pathway by phosphorylation of R-Smad2 and -3, which form a complex with Smad4. Together with HIF-1, phosphorylated ERK, and p38 this results in the synergistic stimulation of transcription of the DIO3 gene. D3 expression is further stimulated by the secreted morphogen Sonic hedgehog (Shh) which signals through the Gli family of transcription factors. D3 activity converts T3 to the inactive metabolite reverse T3, resulting in reduced T3-dependent gene expression and a concomitant reduction of contractile activity and energy turnover

Automatic matches of the figure's words to Homo sapiens gene names (unchecked): TGFB1, TGFB2, TGFB3, SHH, SMAD1, SMAD4, SMAD5, SMAD6, SMAD7, SMAD9, SMAD2, SMAD3, EPHB2, MAPK1, MAPK3, MAPK11, MAPK12, MAPK13, MAPK14, MAPK8, MAPK9, MAPK10, CRK, AIMP2, GRAP2, AHSA1, POLDIP2, DIO3, TRE-TTC3-1, TREH
